Pathway: glycogen biosynthesis
Organism: Nostoc sp. (strain PCC 7120 / SAG 25.82 / UTEX 2576)

Class: Glycan biosynthesis

Member: Glycogen synthase 1, gene glgA1 (alr1879), UniProt Q8YVU5, EC 2.4.1.21
  [(1->4)-alpha-D-glucosyl](n) + ADP-alpha-D-glucose = [(1->4)-alpha-D-glucosyl](n+1) + ADP + H(+) [RHEA:18189]
  Function: Synthesizes alpha-1,4-glucan chains using ADP-glucose.
  Evidence for the pathway: by sequence model
Member: Probable glycogen synthase 2, gene glgA2 (alr0031), UniProt Q8Z0Q9, EC 2.4.1.21
  [(1->4)-alpha-D-glucosyl](n) + ADP-alpha-D-glucose = [(1->4)-alpha-D-glucosyl](n+1) + ADP + H(+) [RHEA:18189]
  Function: Synthesizes alpha-1,4-glucan chains using ADP-glucose.
Member: 1,4-alpha-glucan branching enzyme GlgB, gene glgB (all0713), UniProt Q8YYX9, EC 2.4.1.18
  Transfers a segment of a (1->4)-alpha-D-glucan chain to a primary hydroxy group in a similar glucan chain.
  Function: Catalyzes the formation of the alpha-1,6-glucosidic linkages in glycogen by scission of a 1,4-alpha-linked oligosaccharide from growing alpha-1,4-glucan chains and the subsequent attachment of the oligosaccharide to the alpha-1,6 position.
  Evidence for the pathway: by sequence model
Member: Glucose-1-phosphate adenylyltransferase, gene glgC (all4645), UniProt P30521, EC 2.7.7.27
  alpha-D-glucose 1-phosphate + ATP + H(+) = ADP-alpha-D-glucose + diphosphate [RHEA:12120]
  Regulation: Activated by 3-phosphoglycerate and inhibited by phosphate.
  Function: Involved in the biosynthesis of ADP-glucose, a building block required for the elongation reactions to produce glycogen. Catalyzes the reaction between ATP and alpha-D-glucose 1-phosphate (G1P) to produce pyrophosphate and ADP-Glc.
  Evidence for the pathway: by sequence model
